IKS1 (SGD:S000003593)
Organism: Saccharomyces cerevisiae S288C
Type: Gene Ontology causal activity model

Annotated activities:
- IKS1 acts in protein phosphorylation [PMID 16319894]
- IKS1 has protein kinase activity [PMID 16319894]
Other statements:
- IKS1 has no recorded location [GO_REF:0000015]